Curated chemical-gene interactions, Comparative Toxicogenomics Database (part 6 of 7)
Organism: Homo sapiens

- [NOG protein co-treated with the compound co-treated with dorsomorphin co-treated with 4-(5-benzo(1,3)dioxol-5-yl-4-pyridin-2-yl-1H-imidazol-2-yl)benzamide] results in decreased expression of SETD3 mRNA (PMID 27188386)
- [NOG protein co-treated with the compound co-treated with dorsomorphin co-treated with 4-(5-benzo(1,3)dioxol-5-yl-4-pyridin-2-yl-1H-imidazol-2-yl)benzamide] results in decreased expression of SEZ6 mRNA (PMID 27188386)
- [NOG protein co-treated with the compound co-treated with dorsomorphin co-treated with 4-(5-benzo(1,3)dioxol-5-yl-4-pyridin-2-yl-1H-imidazol-2-yl)benzamide] results in decreased expression of SFRP1 mRNA (PMID 27188386)
- [NOG protein co-treated with the compound co-treated with dorsomorphin co-treated with 4-(5-benzo(1,3)dioxol-5-yl-4-pyridin-2-yl-1H-imidazol-2-yl)benzamide] results in decreased expression of SHISAL1 mRNA (PMID 27188386)
- [NOG protein co-treated with the compound co-treated with dorsomorphin co-treated with 4-(5-benzo(1,3)dioxol-5-yl-4-pyridin-2-yl-1H-imidazol-2-yl)benzamide] results in decreased expression of SIX3 mRNA (PMID 27188386)
- [NOG protein co-treated with the compound co-treated with dorsomorphin co-treated with 4-(5-benzo(1,3)dioxol-5-yl-4-pyridin-2-yl-1H-imidazol-2-yl)benzamide] results in decreased expression of SKIDA1 mRNA (PMID 27188386)
- [NOG protein co-treated with the compound co-treated with dorsomorphin co-treated with 4-(5-benzo(1,3)dioxol-5-yl-4-pyridin-2-yl-1H-imidazol-2-yl)benzamide] results in decreased expression of SLC16A7 mRNA (PMID 27188386)
- [NOG protein co-treated with the compound co-treated with dorsomorphin co-treated with 4-(5-benzo(1,3)dioxol-5-yl-4-pyridin-2-yl-1H-imidazol-2-yl)benzamide] results in decreased expression of SLC1A2 mRNA (PMID 27188386)
- [NOG protein co-treated with the compound co-treated with dorsomorphin co-treated with 4-(5-benzo(1,3)dioxol-5-yl-4-pyridin-2-yl-1H-imidazol-2-yl)benzamide] results in decreased expression of SLC25A23 mRNA (PMID 27188386)
- [NOG protein co-treated with the compound co-treated with dorsomorphin co-treated with 4-(5-benzo(1,3)dioxol-5-yl-4-pyridin-2-yl-1H-imidazol-2-yl)benzamide] results in decreased expression of SLC25A43 mRNA (PMID 27188386)
- [NOG protein co-treated with the compound co-treated with dorsomorphin co-treated with 4-(5-benzo(1,3)dioxol-5-yl-4-pyridin-2-yl-1H-imidazol-2-yl)benzamide] results in decreased expression of SLC2A1 mRNA (PMID 27188386)
- [NOG protein co-treated with the compound co-treated with dorsomorphin co-treated with 4-(5-benzo(1,3)dioxol-5-yl-4-pyridin-2-yl-1H-imidazol-2-yl)benzamide] results in decreased expression of SLC39A10 mRNA (PMID 27188386)
- [NOG protein co-treated with the compound co-treated with dorsomorphin co-treated with 4-(5-benzo(1,3)dioxol-5-yl-4-pyridin-2-yl-1H-imidazol-2-yl)benzamide] results in decreased expression of SLC3A1 mRNA (PMID 27188386)
- [NOG protein co-treated with the compound co-treated with dorsomorphin co-treated with 4-(5-benzo(1,3)dioxol-5-yl-4-pyridin-2-yl-1H-imidazol-2-yl)benzamide] results in decreased expression of SLC4A8 mRNA (PMID 27188386)
- [NOG protein co-treated with the compound co-treated with dorsomorphin co-treated with 4-(5-benzo(1,3)dioxol-5-yl-4-pyridin-2-yl-1H-imidazol-2-yl)benzamide] results in decreased expression of SLC6A8 mRNA (PMID 27188386)
- [NOG protein co-treated with the compound co-treated with dorsomorphin co-treated with 4-(5-benzo(1,3)dioxol-5-yl-4-pyridin-2-yl-1H-imidazol-2-yl)benzamide] results in decreased expression of SLITRK1 mRNA (PMID 27188386)
- [NOG protein co-treated with the compound co-treated with dorsomorphin co-treated with 4-(5-benzo(1,3)dioxol-5-yl-4-pyridin-2-yl-1H-imidazol-2-yl)benzamide] results in decreased expression of SMARCE1 mRNA (PMID 27188386)
- [NOG protein co-treated with the compound co-treated with dorsomorphin co-treated with 4-(5-benzo(1,3)dioxol-5-yl-4-pyridin-2-yl-1H-imidazol-2-yl)benzamide] results in decreased expression of SMIM14 mRNA (PMID 27188386)
- [NOG protein co-treated with the compound co-treated with dorsomorphin co-treated with 4-(5-benzo(1,3)dioxol-5-yl-4-pyridin-2-yl-1H-imidazol-2-yl)benzamide] results in decreased expression of SMKR1 mRNA (PMID 27188386)
- [NOG protein co-treated with the compound co-treated with dorsomorphin co-treated with 4-(5-benzo(1,3)dioxol-5-yl-4-pyridin-2-yl-1H-imidazol-2-yl)benzamide] results in decreased expression of SMOC1 mRNA (PMID 27188386)
- [NOG protein co-treated with the compound co-treated with dorsomorphin co-treated with 4-(5-benzo(1,3)dioxol-5-yl-4-pyridin-2-yl-1H-imidazol-2-yl)benzamide] results in decreased expression of SNAP23 mRNA (PMID 27188386)
- [NOG protein co-treated with the compound co-treated with dorsomorphin co-treated with 4-(5-benzo(1,3)dioxol-5-yl-4-pyridin-2-yl-1H-imidazol-2-yl)benzamide] results in decreased expression of SNCAIP mRNA (PMID 27188386)
- [NOG protein co-treated with the compound co-treated with dorsomorphin co-treated with 4-(5-benzo(1,3)dioxol-5-yl-4-pyridin-2-yl-1H-imidazol-2-yl)benzamide] results in decreased expression of SOBP mRNA (PMID 27188386)
- [NOG protein co-treated with the compound co-treated with dorsomorphin co-treated with 4-(5-benzo(1,3)dioxol-5-yl-4-pyridin-2-yl-1H-imidazol-2-yl)benzamide] results in decreased expression of SOX1 mRNA (PMID 27188386)
- [NOG protein co-treated with the compound co-treated with dorsomorphin co-treated with 4-(5-benzo(1,3)dioxol-5-yl-4-pyridin-2-yl-1H-imidazol-2-yl)benzamide] results in decreased expression of SOX2 mRNA (PMID 27188386)
- [NOG protein co-treated with the compound co-treated with dorsomorphin co-treated with 4-(5-benzo(1,3)dioxol-5-yl-4-pyridin-2-yl-1H-imidazol-2-yl)benzamide] results in decreased expression of SOX2-OT mRNA (PMID 27188386)
- [NOG protein co-treated with the compound co-treated with dorsomorphin co-treated with 4-(5-benzo(1,3)dioxol-5-yl-4-pyridin-2-yl-1H-imidazol-2-yl)benzamide] results in decreased expression of SOX5 mRNA (PMID 27188386)
- [NOG protein co-treated with the compound co-treated with dorsomorphin co-treated with 4-(5-benzo(1,3)dioxol-5-yl-4-pyridin-2-yl-1H-imidazol-2-yl)benzamide] results in decreased expression of SOX6 mRNA (PMID 27188386)
- [NOG protein co-treated with the compound co-treated with dorsomorphin co-treated with 4-(5-benzo(1,3)dioxol-5-yl-4-pyridin-2-yl-1H-imidazol-2-yl)benzamide] results in decreased expression of SP5 mRNA (PMID 27188386)
- [NOG protein co-treated with the compound co-treated with dorsomorphin co-treated with 4-(5-benzo(1,3)dioxol-5-yl-4-pyridin-2-yl-1H-imidazol-2-yl)benzamide] results in decreased expression of SPIN3 mRNA (PMID 27188386)
- [NOG protein co-treated with the compound co-treated with dorsomorphin co-treated with 4-(5-benzo(1,3)dioxol-5-yl-4-pyridin-2-yl-1H-imidazol-2-yl)benzamide] results in decreased expression of SPIRE1 mRNA (PMID 27188386)
- [NOG protein co-treated with the compound co-treated with dorsomorphin co-treated with 4-(5-benzo(1,3)dioxol-5-yl-4-pyridin-2-yl-1H-imidazol-2-yl)benzamide] results in decreased expression of SPON1 mRNA (PMID 27188386)
- [NOG protein co-treated with the compound co-treated with dorsomorphin co-treated with 4-(5-benzo(1,3)dioxol-5-yl-4-pyridin-2-yl-1H-imidazol-2-yl)benzamide] results in decreased expression of SQLE mRNA (PMID 27188386)
- [NOG protein co-treated with the compound co-treated with dorsomorphin co-treated with 4-(5-benzo(1,3)dioxol-5-yl-4-pyridin-2-yl-1H-imidazol-2-yl)benzamide] results in decreased expression of SREBF2 mRNA (PMID 27188386)
- [NOG protein co-treated with the compound co-treated with dorsomorphin co-treated with 4-(5-benzo(1,3)dioxol-5-yl-4-pyridin-2-yl-1H-imidazol-2-yl)benzamide] results in decreased expression of SSX2IP mRNA (PMID 27188386)
- [NOG protein co-treated with the compound co-treated with dorsomorphin co-treated with 4-(5-benzo(1,3)dioxol-5-yl-4-pyridin-2-yl-1H-imidazol-2-yl)benzamide] results in decreased expression of STAMBP mRNA (PMID 27188386)
- [NOG protein co-treated with the compound co-treated with dorsomorphin co-treated with 4-(5-benzo(1,3)dioxol-5-yl-4-pyridin-2-yl-1H-imidazol-2-yl)benzamide] results in decreased expression of STK32A mRNA (PMID 27188386)
- [NOG protein co-treated with the compound co-treated with dorsomorphin co-treated with 4-(5-benzo(1,3)dioxol-5-yl-4-pyridin-2-yl-1H-imidazol-2-yl)benzamide] results in decreased expression of STOX1 mRNA (PMID 27188386)
- [NOG protein co-treated with the compound co-treated with dorsomorphin co-treated with 4-(5-benzo(1,3)dioxol-5-yl-4-pyridin-2-yl-1H-imidazol-2-yl)benzamide] results in decreased expression of SULF1 mRNA (PMID 27188386)
- [NOG protein co-treated with the compound co-treated with dorsomorphin co-treated with 4-(5-benzo(1,3)dioxol-5-yl-4-pyridin-2-yl-1H-imidazol-2-yl)benzamide] results in decreased expression of SUV39H2 mRNA (PMID 27188386)
- [NOG protein co-treated with the compound co-treated with dorsomorphin co-treated with 4-(5-benzo(1,3)dioxol-5-yl-4-pyridin-2-yl-1H-imidazol-2-yl)benzamide] results in decreased expression of SYNCRIP mRNA (PMID 27188386)
- [NOG protein co-treated with the compound co-treated with dorsomorphin co-treated with 4-(5-benzo(1,3)dioxol-5-yl-4-pyridin-2-yl-1H-imidazol-2-yl)benzamide] results in decreased expression of SYT9 mRNA (PMID 27188386)
- [NOG protein co-treated with the compound co-treated with dorsomorphin co-treated with 4-(5-benzo(1,3)dioxol-5-yl-4-pyridin-2-yl-1H-imidazol-2-yl)benzamide] results in decreased expression of TAF9B mRNA (PMID 27188386)
- [NOG protein co-treated with the compound co-treated with dorsomorphin co-treated with 4-(5-benzo(1,3)dioxol-5-yl-4-pyridin-2-yl-1H-imidazol-2-yl)benzamide] results in decreased expression of TCEAL2 mRNA (PMID 27188386)
- [NOG protein co-treated with the compound co-treated with dorsomorphin co-treated with 4-(5-benzo(1,3)dioxol-5-yl-4-pyridin-2-yl-1H-imidazol-2-yl)benzamide] results in decreased expression of TCF25 mRNA (PMID 27188386)
- [NOG protein co-treated with the compound co-treated with dorsomorphin co-treated with 4-(5-benzo(1,3)dioxol-5-yl-4-pyridin-2-yl-1H-imidazol-2-yl)benzamide] results in decreased expression of TEKT2 mRNA (PMID 27188386)
- [NOG protein co-treated with the compound co-treated with dorsomorphin co-treated with 4-(5-benzo(1,3)dioxol-5-yl-4-pyridin-2-yl-1H-imidazol-2-yl)benzamide] results in decreased expression of TFDP2 mRNA (PMID 27188386)
- [NOG protein co-treated with the compound co-treated with dorsomorphin co-treated with 4-(5-benzo(1,3)dioxol-5-yl-4-pyridin-2-yl-1H-imidazol-2-yl)benzamide] results in decreased expression of TINCR mRNA (PMID 27188386)
- [NOG protein co-treated with the compound co-treated with dorsomorphin co-treated with 4-(5-benzo(1,3)dioxol-5-yl-4-pyridin-2-yl-1H-imidazol-2-yl)benzamide] results in decreased expression of TKFC mRNA (PMID 27188386)
- [NOG protein co-treated with the compound co-treated with dorsomorphin co-treated with 4-(5-benzo(1,3)dioxol-5-yl-4-pyridin-2-yl-1H-imidazol-2-yl)benzamide] results in decreased expression of TMEM107 mRNA (PMID 27188386)
- [NOG protein co-treated with the compound co-treated with dorsomorphin co-treated with 4-(5-benzo(1,3)dioxol-5-yl-4-pyridin-2-yl-1H-imidazol-2-yl)benzamide] results in decreased expression of TMEM108 mRNA (PMID 27188386)
- [NOG protein co-treated with the compound co-treated with dorsomorphin co-treated with 4-(5-benzo(1,3)dioxol-5-yl-4-pyridin-2-yl-1H-imidazol-2-yl)benzamide] results in decreased expression of TMEM132D mRNA (PMID 27188386)
- [NOG protein co-treated with the compound co-treated with dorsomorphin co-treated with 4-(5-benzo(1,3)dioxol-5-yl-4-pyridin-2-yl-1H-imidazol-2-yl)benzamide] results in decreased expression of TMEM163 mRNA (PMID 27188386)
- [NOG protein co-treated with the compound co-treated with dorsomorphin co-treated with 4-(5-benzo(1,3)dioxol-5-yl-4-pyridin-2-yl-1H-imidazol-2-yl)benzamide] results in decreased expression of TMEM178A mRNA (PMID 27188386)
- [NOG protein co-treated with the compound co-treated with dorsomorphin co-treated with 4-(5-benzo(1,3)dioxol-5-yl-4-pyridin-2-yl-1H-imidazol-2-yl)benzamide] results in decreased expression of TMEM231 mRNA (PMID 27188386)
- [NOG protein co-treated with the compound co-treated with dorsomorphin co-treated with 4-(5-benzo(1,3)dioxol-5-yl-4-pyridin-2-yl-1H-imidazol-2-yl)benzamide] results in decreased expression of TMEM35A mRNA (PMID 27188386)
- [NOG protein co-treated with the compound co-treated with dorsomorphin co-treated with 4-(5-benzo(1,3)dioxol-5-yl-4-pyridin-2-yl-1H-imidazol-2-yl)benzamide] results in decreased expression of TMEM74 mRNA (PMID 27188386)
- [NOG protein co-treated with the compound co-treated with dorsomorphin co-treated with 4-(5-benzo(1,3)dioxol-5-yl-4-pyridin-2-yl-1H-imidazol-2-yl)benzamide] results in decreased expression of TMTC4 mRNA (PMID 27188386)
- [NOG protein co-treated with the compound co-treated with dorsomorphin co-treated with 4-(5-benzo(1,3)dioxol-5-yl-4-pyridin-2-yl-1H-imidazol-2-yl)benzamide] results in decreased expression of TNFRSF19 mRNA (PMID 27188386)
- [NOG protein co-treated with the compound co-treated with dorsomorphin co-treated with 4-(5-benzo(1,3)dioxol-5-yl-4-pyridin-2-yl-1H-imidazol-2-yl)benzamide] results in decreased expression of TOB1-AS1 mRNA (PMID 27188386)
- [NOG protein co-treated with the compound co-treated with dorsomorphin co-treated with 4-(5-benzo(1,3)dioxol-5-yl-4-pyridin-2-yl-1H-imidazol-2-yl)benzamide] results in decreased expression of TOLLIP-DT mRNA (PMID 27188386)
- [NOG protein co-treated with the compound co-treated with dorsomorphin co-treated with 4-(5-benzo(1,3)dioxol-5-yl-4-pyridin-2-yl-1H-imidazol-2-yl)benzamide] results in decreased expression of TPBG mRNA (PMID 27188386)
- [NOG protein co-treated with the compound co-treated with dorsomorphin co-treated with 4-(5-benzo(1,3)dioxol-5-yl-4-pyridin-2-yl-1H-imidazol-2-yl)benzamide] results in decreased expression of TRAPPC11 mRNA (PMID 27188386)
- [NOG protein co-treated with the compound co-treated with dorsomorphin co-treated with 4-(5-benzo(1,3)dioxol-5-yl-4-pyridin-2-yl-1H-imidazol-2-yl)benzamide] results in decreased expression of TRMT1L mRNA (PMID 27188386)
- [NOG protein co-treated with the compound co-treated with dorsomorphin co-treated with 4-(5-benzo(1,3)dioxol-5-yl-4-pyridin-2-yl-1H-imidazol-2-yl)benzamide] results in decreased expression of TRPC4 mRNA (PMID 27188386)
- [NOG protein co-treated with the compound co-treated with dorsomorphin co-treated with 4-(5-benzo(1,3)dioxol-5-yl-4-pyridin-2-yl-1H-imidazol-2-yl)benzamide] results in decreased expression of TSC2 mRNA (PMID 27188386)
- [NOG protein co-treated with the compound co-treated with dorsomorphin co-treated with 4-(5-benzo(1,3)dioxol-5-yl-4-pyridin-2-yl-1H-imidazol-2-yl)benzamide] results in decreased expression of TTYH1 mRNA (PMID 27188386)
- [NOG protein co-treated with the compound co-treated with dorsomorphin co-treated with 4-(5-benzo(1,3)dioxol-5-yl-4-pyridin-2-yl-1H-imidazol-2-yl)benzamide] results in decreased expression of TWIST2 mRNA (PMID 27188386)
- [NOG protein co-treated with the compound co-treated with dorsomorphin co-treated with 4-(5-benzo(1,3)dioxol-5-yl-4-pyridin-2-yl-1H-imidazol-2-yl)benzamide] results in decreased expression of UBE2J1 mRNA (PMID 27188386)
- [NOG protein co-treated with the compound co-treated with dorsomorphin co-treated with 4-(5-benzo(1,3)dioxol-5-yl-4-pyridin-2-yl-1H-imidazol-2-yl)benzamide] results in decreased expression of ULK2 mRNA (PMID 27188386)
- [NOG protein co-treated with the compound co-treated with dorsomorphin co-treated with 4-(5-benzo(1,3)dioxol-5-yl-4-pyridin-2-yl-1H-imidazol-2-yl)benzamide] results in decreased expression of UPK1A mRNA (PMID 27188386)
- [NOG protein co-treated with the compound co-treated with dorsomorphin co-treated with 4-(5-benzo(1,3)dioxol-5-yl-4-pyridin-2-yl-1H-imidazol-2-yl)benzamide] results in decreased expression of VCAM1 mRNA (PMID 27188386)
- [NOG protein co-treated with the compound co-treated with dorsomorphin co-treated with 4-(5-benzo(1,3)dioxol-5-yl-4-pyridin-2-yl-1H-imidazol-2-yl)benzamide] results in decreased expression of VTI1A mRNA (PMID 27188386)
- [NOG protein co-treated with the compound co-treated with dorsomorphin co-treated with 4-(5-benzo(1,3)dioxol-5-yl-4-pyridin-2-yl-1H-imidazol-2-yl)benzamide] results in decreased expression of WIF1 mRNA (PMID 27188386)
- [NOG protein co-treated with the compound co-treated with dorsomorphin co-treated with 4-(5-benzo(1,3)dioxol-5-yl-4-pyridin-2-yl-1H-imidazol-2-yl)benzamide] results in decreased expression of WNT5B mRNA (PMID 27188386)
- [NOG protein co-treated with the compound co-treated with dorsomorphin co-treated with 4-(5-benzo(1,3)dioxol-5-yl-4-pyridin-2-yl-1H-imidazol-2-yl)benzamide] results in decreased expression of WSCD1 mRNA (PMID 27188386)
- [NOG protein co-treated with the compound co-treated with dorsomorphin co-treated with 4-(5-benzo(1,3)dioxol-5-yl-4-pyridin-2-yl-1H-imidazol-2-yl)benzamide] results in decreased expression of XPNPEP3 mRNA (PMID 27188386)
- [NOG protein co-treated with the compound co-treated with dorsomorphin co-treated with 4-(5-benzo(1,3)dioxol-5-yl-4-pyridin-2-yl-1H-imidazol-2-yl)benzamide] results in decreased expression of ZBTB16 mRNA (PMID 27188386)
- [NOG protein co-treated with the compound co-treated with dorsomorphin co-treated with 4-(5-benzo(1,3)dioxol-5-yl-4-pyridin-2-yl-1H-imidazol-2-yl)benzamide] results in decreased expression of ZDHHC2 mRNA (PMID 27188386)
- [NOG protein co-treated with the compound co-treated with dorsomorphin co-treated with 4-(5-benzo(1,3)dioxol-5-yl-4-pyridin-2-yl-1H-imidazol-2-yl)benzamide] results in decreased expression of ZEB2 mRNA (PMID 27188386)
- [NOG protein co-treated with the compound co-treated with dorsomorphin co-treated with 4-(5-benzo(1,3)dioxol-5-yl-4-pyridin-2-yl-1H-imidazol-2-yl)benzamide] results in decreased expression of ZFP14 mRNA (PMID 27188386)
- [NOG protein co-treated with the compound co-treated with dorsomorphin co-treated with 4-(5-benzo(1,3)dioxol-5-yl-4-pyridin-2-yl-1H-imidazol-2-yl)benzamide] results in decreased expression of ZFPM2 mRNA (PMID 27188386)
- [NOG protein co-treated with the compound co-treated with dorsomorphin co-treated with 4-(5-benzo(1,3)dioxol-5-yl-4-pyridin-2-yl-1H-imidazol-2-yl)benzamide] results in decreased expression of ZFR2 mRNA (PMID 27188386)
- [NOG protein co-treated with the compound co-treated with dorsomorphin co-treated with 4-(5-benzo(1,3)dioxol-5-yl-4-pyridin-2-yl-1H-imidazol-2-yl)benzamide] results in decreased expression of ZHX1 mRNA (PMID 27188386)
- [NOG protein co-treated with the compound co-treated with dorsomorphin co-treated with 4-(5-benzo(1,3)dioxol-5-yl-4-pyridin-2-yl-1H-imidazol-2-yl)benzamide] results in decreased expression of ZIC1 mRNA (PMID 27188386)
- [NOG protein co-treated with the compound co-treated with dorsomorphin co-treated with 4-(5-benzo(1,3)dioxol-5-yl-4-pyridin-2-yl-1H-imidazol-2-yl)benzamide] results in decreased expression of ZIC5 mRNA (PMID 27188386)
- [NOG protein co-treated with the compound co-treated with dorsomorphin co-treated with 4-(5-benzo(1,3)dioxol-5-yl-4-pyridin-2-yl-1H-imidazol-2-yl)benzamide] results in decreased expression of ZNF174 mRNA (PMID 27188386)
- [NOG protein co-treated with the compound co-treated with dorsomorphin co-treated with 4-(5-benzo(1,3)dioxol-5-yl-4-pyridin-2-yl-1H-imidazol-2-yl)benzamide] results in decreased expression of ZNF214 mRNA (PMID 27188386)
- [NOG protein co-treated with the compound co-treated with dorsomorphin co-treated with 4-(5-benzo(1,3)dioxol-5-yl-4-pyridin-2-yl-1H-imidazol-2-yl)benzamide] results in decreased expression of ZNF287 mRNA (PMID 27188386)
- [NOG protein co-treated with the compound co-treated with dorsomorphin co-treated with 4-(5-benzo(1,3)dioxol-5-yl-4-pyridin-2-yl-1H-imidazol-2-yl)benzamide] results in decreased expression of ZNF382 mRNA (PMID 27188386)
- [NOG protein co-treated with the compound co-treated with dorsomorphin co-treated with 4-(5-benzo(1,3)dioxol-5-yl-4-pyridin-2-yl-1H-imidazol-2-yl)benzamide] results in decreased expression of ZNF385B mRNA (PMID 27188386)
- [NOG protein co-treated with the compound co-treated with dorsomorphin co-treated with 4-(5-benzo(1,3)dioxol-5-yl-4-pyridin-2-yl-1H-imidazol-2-yl)benzamide] results in decreased expression of ZNF385D mRNA (PMID 27188386)
- [NOG protein co-treated with the compound co-treated with dorsomorphin co-treated with 4-(5-benzo(1,3)dioxol-5-yl-4-pyridin-2-yl-1H-imidazol-2-yl)benzamide] results in decreased expression of ZNF436-AS1 mRNA (PMID 27188386)
- [NOG protein co-treated with the compound co-treated with dorsomorphin co-treated with 4-(5-benzo(1,3)dioxol-5-yl-4-pyridin-2-yl-1H-imidazol-2-yl)benzamide] results in decreased expression of ZNF521 mRNA (PMID 27188386)
- [NOG protein co-treated with the compound co-treated with dorsomorphin co-treated with 4-(5-benzo(1,3)dioxol-5-yl-4-pyridin-2-yl-1H-imidazol-2-yl)benzamide] results in decreased expression of ZNF599 mRNA (PMID 27188386)
- [NOG protein co-treated with the compound co-treated with dorsomorphin co-treated with 4-(5-benzo(1,3)dioxol-5-yl-4-pyridin-2-yl-1H-imidazol-2-yl)benzamide] results in decreased expression of ZNF704 mRNA (PMID 27188386)
- [NOG protein co-treated with the compound co-treated with dorsomorphin co-treated with 4-(5-benzo(1,3)dioxol-5-yl-4-pyridin-2-yl-1H-imidazol-2-yl)benzamide] results in decreased expression of ZSCAN12 mRNA (PMID 27188386)
- [NOG protein co-treated with the compound co-treated with dorsomorphin co-treated with 4-(5-benzo(1,3)dioxol-5-yl-4-pyridin-2-yl-1H-imidazol-2-yl)benzamide] results in decreased expression of ZSCAN31 mRNA (PMID 27188386)
- [NOG protein co-treated with the compound co-treated with dorsomorphin co-treated with 4-(5-benzo(1,3)dioxol-5-yl-4-pyridin-2-yl-1H-imidazol-2-yl)benzamide] results in increased expression of NOL3 mRNA (PMID 27188386)
- [NOG protein co-treated with the compound co-treated with dorsomorphin co-treated with 4-(5-benzo(1,3)dioxol-5-yl-4-pyridin-2-yl-1H-imidazol-2-yl)benzamide] results in increased expression of NQO1 mRNA (PMID 27188386)
- [NOG protein co-treated with the compound co-treated with dorsomorphin co-treated with 4-(5-benzo(1,3)dioxol-5-yl-4-pyridin-2-yl-1H-imidazol-2-yl)benzamide] results in increased expression of NXPE3 mRNA (PMID 27188386)
- [NOG protein co-treated with the compound co-treated with dorsomorphin co-treated with 4-(5-benzo(1,3)dioxol-5-yl-4-pyridin-2-yl-1H-imidazol-2-yl)benzamide] results in increased expression of OVOL1 mRNA (PMID 27188386)
- [NOG protein co-treated with the compound co-treated with dorsomorphin co-treated with 4-(5-benzo(1,3)dioxol-5-yl-4-pyridin-2-yl-1H-imidazol-2-yl)benzamide] results in increased expression of PALLD mRNA (PMID 27188386)
- [NOG protein co-treated with the compound co-treated with dorsomorphin co-treated with 4-(5-benzo(1,3)dioxol-5-yl-4-pyridin-2-yl-1H-imidazol-2-yl)benzamide] results in increased expression of PANX2 mRNA (PMID 27188386)
- [NOG protein co-treated with the compound co-treated with dorsomorphin co-treated with 4-(5-benzo(1,3)dioxol-5-yl-4-pyridin-2-yl-1H-imidazol-2-yl)benzamide] results in increased expression of PAX7 mRNA (PMID 27188386)
- [NOG protein co-treated with the compound co-treated with dorsomorphin co-treated with 4-(5-benzo(1,3)dioxol-5-yl-4-pyridin-2-yl-1H-imidazol-2-yl)benzamide] results in increased expression of PCDHB7 mRNA (PMID 27188386)
- [NOG protein co-treated with the compound co-treated with dorsomorphin co-treated with 4-(5-benzo(1,3)dioxol-5-yl-4-pyridin-2-yl-1H-imidazol-2-yl)benzamide] results in increased expression of PELO mRNA (PMID 27188386)
- [NOG protein co-treated with the compound co-treated with dorsomorphin co-treated with 4-(5-benzo(1,3)dioxol-5-yl-4-pyridin-2-yl-1H-imidazol-2-yl)benzamide] results in increased expression of PERP mRNA (PMID 27188386)
- [NOG protein co-treated with the compound co-treated with dorsomorphin co-treated with 4-(5-benzo(1,3)dioxol-5-yl-4-pyridin-2-yl-1H-imidazol-2-yl)benzamide] results in increased expression of PHLDA2 mRNA (PMID 27188386)
- [NOG protein co-treated with the compound co-treated with dorsomorphin co-treated with 4-(5-benzo(1,3)dioxol-5-yl-4-pyridin-2-yl-1H-imidazol-2-yl)benzamide] results in increased expression of PIR mRNA (PMID 27188386)
- [NOG protein co-treated with the compound co-treated with dorsomorphin co-treated with 4-(5-benzo(1,3)dioxol-5-yl-4-pyridin-2-yl-1H-imidazol-2-yl)benzamide] results in increased expression of PKD1L2 mRNA (PMID 27188386)
- [NOG protein co-treated with the compound co-treated with dorsomorphin co-treated with 4-(5-benzo(1,3)dioxol-5-yl-4-pyridin-2-yl-1H-imidazol-2-yl)benzamide] results in increased expression of PKP2 mRNA (PMID 27188386)
- [NOG protein co-treated with the compound co-treated with dorsomorphin co-treated with 4-(5-benzo(1,3)dioxol-5-yl-4-pyridin-2-yl-1H-imidazol-2-yl)benzamide] results in increased expression of PLA2G4A mRNA (PMID 27188386)
- [NOG protein co-treated with the compound co-treated with dorsomorphin co-treated with 4-(5-benzo(1,3)dioxol-5-yl-4-pyridin-2-yl-1H-imidazol-2-yl)benzamide] results in increased expression of PLK2 mRNA (PMID 27188386)
- [NOG protein co-treated with the compound co-treated with dorsomorphin co-treated with 4-(5-benzo(1,3)dioxol-5-yl-4-pyridin-2-yl-1H-imidazol-2-yl)benzamide] results in increased expression of PMAIP1 mRNA (PMID 27188386)
- [NOG protein co-treated with the compound co-treated with dorsomorphin co-treated with 4-(5-benzo(1,3)dioxol-5-yl-4-pyridin-2-yl-1H-imidazol-2-yl)benzamide] results in increased expression of PPM1D mRNA (PMID 27188386)
- [NOG protein co-treated with the compound co-treated with dorsomorphin co-treated with 4-(5-benzo(1,3)dioxol-5-yl-4-pyridin-2-yl-1H-imidazol-2-yl)benzamide] results in increased expression of PPP1R15A mRNA (PMID 27188386)
- [NOG protein co-treated with the compound co-treated with dorsomorphin co-treated with 4-(5-benzo(1,3)dioxol-5-yl-4-pyridin-2-yl-1H-imidazol-2-yl)benzamide] results in increased expression of PRDM1 mRNA (PMID 27188386)
- [NOG protein co-treated with the compound co-treated with dorsomorphin co-treated with 4-(5-benzo(1,3)dioxol-5-yl-4-pyridin-2-yl-1H-imidazol-2-yl)benzamide] results in increased expression of PRDM5 mRNA (PMID 27188386)

Compound: p-Chloromercuribenzoic Acid (MeSH D020245)
